# KCNN1 (potassium calcium-activated channel subfamily N member 1)

Organism: Homo sapiens
Source: PhosphoSitePlus regulatory sites

Modified sites with a known effect (1):
- Y109 phosphorylation: KRKRLSDyALIFGMF | domain SK_channel | function: activity, induced | PMID 23496660

Protein type: Membrane protein, integral; Membrane protein, multi-pass
UniProt: Q92952
